A compound

Properties:
Formula: C15H24
Exact mass: 204.1878
Mol weight: 204.3511

Reactions:
trans,trans-Farnesyl diphosphate <=> this compound + Diphosphate (R12260, EC 4.2.3.198)

This compound is alpha-Selinene.
KEGG compound C22044

Comment:
IUBMB

Cross-references:
PubChem: 384585104
